KRT4: pathway-derived functional interactions
Reactome functional interaction network. Organism: Homo sapiens.

- KRT4 is acted on by [expression control] ZEB1.
- KRT4 is functionally linked, without direction, to [same complex, shared input] KRT10, KRT12, KRT13, KRT14, KRT15, KRT16, KRT17, KRT18, KRT19, KRT20, KRT23, KRT24, KRT25, KRT26, KRT27, KRT28, KRT31, KRT32, KRT33A, KRT33B, KRT34, KRT35, KRT36, KRT37, KRT38, KRT39, KRT40, KRT9.